Compound: 4-Hydroxy-2',3,4',6'-tetrachlorobiphenyl
KEGG compound C14380
Also called: 2',3,4',6'-Tetrachloro-4-biphenylol

Properties
* Formula: C12H6Cl4O
* Exact mass: 305.9173
* Mol weight: 307.9874

Cross-references
* PubChem: 17395380
* NIKKAJI: J2.788.387G
